TGFB3: pathway-derived functional interactions
Reactome functional interaction network. Organism: Homo sapiens.

- TGFB3 acts on [activation] SMAD1, SMAD5, SMAD9.
- TGFB3 is acted on by [expression control] CREB1, HIF1A, STAT3, TFAP2A.
- TGFB3 is functionally linked, without direction, to [same complex, shared input] ACVRL1, BGN, DCN, ENG, FMOD, ITGAV, ITGB1, ITGB3, ITGB5, ITGB6, ITGB8, LTBP1, LTBP3, TGFBR1, TGFBR2.
- TGFB3 is functionally linked, without direction, to [shared input] FKBP1A.